# furin
KEGG ortholog K01349
Symbol: FURIN, PCSK3
EC: 3.4.21.75

Pathways:
* Viral life cycle - HIV-1 (map03250)
* Cornified envelope formation (map04382)

Functional classification:
* KEGG Orthology (KO) > Brite Hierarchies > Protein families: metabolism > Peptidases and inhibitors
* KEGG Orthology (KO) > Brite Hierarchies > Protein families: genetic information processing > Chaperones and folding catalysts
* KEGG Orthology (KO) > Brite Hierarchies > Protein families: genetic information processing > Membrane trafficking
* Enzymes > 3. Hydrolases > 3.4  Acting on peptide bonds (peptidases) > 3.4.21  Serine endopeptidases > 3.4.21.75  furin
* Peptidases and inhibitors > Serine peptidases > Family S8: subtilisin family
* Chaperones and folding catalysts > Intramolecular chaperones > Subtilisin family
* Membrane trafficking > Endosome - Golgi transport > Others > Others

Genes in model organisms:
* Homo sapiens (human): FURIN
* Mus musculus (house mouse): Furin
* Drosophila melanogaster (fruit fly): Fur1, Fur2
* Caenorhabditis elegans (nematode): kpc-1
* Rattus norvegicus (rat): Furin
* Danio rerio (zebrafish): furina, furinb

Cross-references:
* GO: 0004276

References:
* Bassi DE et al. The proprotein convertases furin and PACE4 play a significant role in tumor progression.
